Organism: Amoebophilus asiaticus (strain 5a2)

Sub-pathway: D-glyceraldehyde 3-phosphate from glycerone phosphate
Step 1 of 1: Triosephosphate isomerase, gene tpiA (Aasi_0244), UniProt B3ER35, EC 5.3.1.1
  D-glyceraldehyde 3-phosphate = dihydroxyacetone phosphate [RHEA:18585]
  Location: Cytoplasm
  Evidence for the pathway: by sequence model

Sub-pathway: pyruvate from D-glyceraldehyde 3-phosphate
Step 4 of 5: Enolase, gene eno (Aasi_0151), UniProt B3EUH8, EC 4.2.1.11
  (2R)-2-phosphoglycerate = phosphoenolpyruvate + H2O [RHEA:10164]
  Cofactors: Mg(2+)
  Location: Cytoplasm. Secreted. Cell surface
  Function: Catalyzes the reversible conversion of 2-phosphoglycerate (2-PG) into phosphoenolpyruvate (PEP). It is essential for the degradation of carbohydrates via glycolysis.
  Evidence for the pathway: by sequence model

Pathway: glycolysis (carbohydrate degradation) in Amoebophilus asiaticus (strain 5a2).
